Proposed mechanism of pressure-induced, P2Y-dependent activation of TRPM4 through the Rho signaling pathway in cerebral arterioles
Rho kinase activity governs arteriolar myogenic depolarization. Yao Li, et al. J Cereb Blood Flow Metab. 2017 Jan;37(1):140-152. PMC5363734, F7

Proposed mechanism of pressure-induced, P2Y-dependent activation of TRPM4 through the Rho signaling pathway in cerebral arterioles. Mechano-sensitive P2Y receptors are stimulated by increase in intravascular pressure, which initiates the activation of RhoA and ROCK. ROCK subsequently activates TRPM4 channels, and causes membrane depolarization, Ca2+ entry through VDCCs, and activation of MLCK, which phosphorylates MLC and results in smooth muscle contraction. Additionally, ROCK increases the Ca2+-sensitivity of the contractile machinery via inhibiting MLCP.ROCK: Rho-dependent protein kinase; VDCC: voltage-dependent calcium channels; CaM: calmodulin; MLC: myosin light chain; MLCK: myosin light chain kinase; MLCP: myosin light chain phosphatase; Vm: membrane potential.
